GPVI-mediated activation cascade
Signed pathway graph from Reactome. Organism: Homo sapiens.

- 1-Phosphatidyl-D-myo-inositol 4,5-bisphosphate activates or gives rise to (+) IP3; 1,2-Diacylglycerol
- ATP activates or gives rise to (+) GPVI:phosphorylated Fc Epsilon R1 gamma:FYN:LYN:Collagen I; ADP
- GPVI:Fc Epsilon R1 gamma:FYN:LYN:Collagen I activates or gives rise to (+) GPVI:phosphorylated Fc Epsilon R1 gamma:FYN:LYN:Collagen I; ADP
- GPVI:phosphorylated Fc Epsilon R1 gamma:FYN:LYN:Collagen I activates or gives rise to (+) ADP
- PIP3:PDK1:AKT is a complex of PIP3, PDPK1, AKT1
- PLCG2 activates or gives rise to (+) 1,2-Diacylglycerol
- GPVI:phosphorylated Fc Epsilon R1 gamma:FYN:LYN:Collagen I:SYK is a complex of GPVI:phosphorylated Fc Epsilon R1 gamma:FYN:LYN:Collagen I, SYK

Genes (7): AKT1, FYN, LYN, PDK1, PDPK1, PLCG2, SYK